Curated chemical-gene interactions, Comparative Toxicogenomics Database
Organism: Mus musculus

Interactions in context:
- NAT1 protein results in increased metabolism of the compound (PMID 16815960)
- [Cadmium Chloride results in decreased activity of NAT2 protein] which affects the acetylation of the compound (PMID 20810355)
- NAT2 protein results in increased metabolism of the compound (PMID 16815960)

Compound: 2-aminofluorene (MeSH C012177)
